# Spitzoid tumour
Organism: Homo sapiens
Source: CancerGeneCensus, tumour types somatic

Members (9):
- CEP89, CLIP1, HLA-A, LMNA, LSM14A, MYO5A, PWWP2A, SHTN1, ZCCHC8